EC 1.3.5.4: fumarate reductase (quinol) (BRENDA)
Synonyms: 8-methylmenaquinol:fumarate reductase, FRD, FrdA, FrdC, FrdD, menaquinol-fumarate oxidoreductase, menaquinol:fumarate oxidoreductase, methylmenaquinol:fumarate reductase, MFR, MFR complex, MfrA, MfrB, mQFR, non-classical succinate:quinone reductase, QFR, quinol-fumarate reductase, quinol:fumarate reductase, SQR, succinate:menaquinone 7-reductase, succinate:menaquinone oxidoreductase, succinate:menaquinone reductase, succinate:MK reductase, succinate:quinone oxidoreductase